MARS1 (methionyl-tRNA synthetase)
Signalling relations curated in SPIKE. Organism: Homo sapiens.

- Interacts with: HLA-B (Y2H) [PMID 17145710]; TRAF6 (Y2H) [PMID 17145710]; MCC (Y2H) [PMID 17145710, 17353931]; TFE3 (Y2H) [PMID 17145710]; ILK (Y2H) [PMID 17145710, 17353931]; TNFRSF10D (Y2H) [PMID 17145710]; GIPC1 (Y2H) [PMID 17145710, 17353931]; HSP90AA1 (Y2H) [PMID 10913161]; NFKB2 (Y2H) [PMID 14743216, 17145710]; RELA (Y2H) [PMID 14743216, 17145710]; MAP3K1 (Y2H) [PMID 14743216, 17145710]; IKBKG (Y2H) [PMID 14743216, 17145710]; PRKAB1 (Y2H) [PMID 17145710, 17353931]; BRF2 (Y2H) [PMID 17145710, 17353931]; HNRNPUL1 (IP) [PMID 16169070]; MAP3K3 (Y2H) [PMID 14743216, 17145710]; PPM1F (IP) [PMID 16169070]; WRAP73 (Y2H) [PMID 17145710]